# MARK2 (microtubule affinity regulating kinase 2)

Organism: Homo sapiens
Source: iPTMnet

Substrates (phosphorylation sites) (10):
- ARHGEF2 (Rho/Rac guanine nucleotide exchange factor 2): S886 (neXtProt); S960 (neXtProt); S886 (SIGNOR); S960 (SIGNOR); PMID 22072711
- CRTC2 (CREB regulated transcription coactivator 2): S171 (neXtProt); S274 (neXtProt); S171 (UniProt); S274 (UniProt); PMID 18626018, 15454081
- DLG4 (discs large MAGUK scaffold protein 4): S561 (neXtProt); PMID 22807451
- HDAC7 (histone deacetylase 7): S155 (neXtProt); S155 (SIGNOR); S155 (UniProt); PMID 16980613
- KIF13B (kinesin family member 13B): S1381 (neXtProt); S1410 (neXtProt); S1381 (UniProt); S1410 (UniProt); PMID 20194617, 19690332
- MAPT (microtubule associated protein tau): S262 (neXtProt); S579 (UniProt); PMID 17360912, 17573348, 21311567, 15546861
- PARD3 (par-3 family cell polarity regulator): S873 (SIGNOR); PMID 22883624
- PINK1 (PTEN induced kinase 1): T313 (neXtProt); PMID 22238344
- RAB11FIP2 (RAB11 family interacting protein 2): S227 (neXtProt); S227 (SIGNOR); S227 (UniProt); PMID 16775013
- UTRN (utrophin): S1258 (SIGNOR); PMID 19945424
